A biochemical reaction

[Equation]
Nucleoside triphosphate + 2 H2O <=> Nucleoside 5'-phosphate + 2 Orthophosphate

[Compounds]
  H2O (C00001, H2O)
  Orthophosphate (C00009, H3PO4)
  Nucleoside triphosphate (C00201, C5H12O13P3R)
  Nucleoside 5'-phosphate (C01117, C5H10O7PR)

[Substrate-product pairs]
  Nucleoside triphosphate / Nucleoside 5'-phosphate (RC00002)

Name of this reaction: nucleoside triphosphate phosphohydrolase (nucleoside monophosphoate-forming)
KEGG reaction R10443

[Enzymes]
  apyrase (EC 3.6.1.5)

[Comment]
  two-step reaction (see R02319+R10442)

[Cross-references]
  RHEA: 36798 64915
